EC 4.99.1.12: pyridinium-3,5-bisthiocarboxylic acid mononucleotide nickel chelatase (BRENDA)
MetaCyc pathways: lactate racemase nickel cofactor biosynthesis

Desguin, B.; Goffin, P.; Viaene, E.; Kleerebezem, M.; Martin-Diaconescu, V.; Maroney, M.; Declercq, J.; Soumillion, P.; Hols, P. Lactate racemase is a nickel-dependent enzyme activated by a widespread maturation system (2014), Nat. Commun., 5, 3615 .
Organisms: Lactiplantibacillus plantarum, Lactiplantibacillus plantarum NCIMB 8826
Protein: larC (F9UST1) [Lactiplantibacillus plantarum, Lactiplantibacillus plantarum NCIMB 8826]
Natural substrates and products: Ni(II)-pyridinium-3,5-bisthiocarboxylate mononucleotide -> pyridinium-3,5-bisthiocarboxylate mononucleotide + Ni2+ [Lactiplantibacillus plantarum, Lactiplantibacillus plantarum NCIMB 8826]
Metals and ions: Ni2+ (contains Ni2+) [Lactiplantibacillus plantarum]
Subunits: x * 55000, Strep-tagged enzyme, SDS-PAGE [Lactiplantibacillus plantarum]
Cloning: expressed in Lactococcus lactis [Lactiplantibacillus plantarum]
Purification: Strep-Tactin column chromatography [Lactiplantibacillus plantarum]
Names used: LarC [Lactiplantibacillus plantarum]

Desguin, B.; Soumillion, P.; Hols, P.; Hausinger, R. Nickel-pincer cofactor biosynthesis involves LarB-catalyzed pyridinium carboxylation and LarE-dependent sacrificial sulfur insertion (2016), Proc. Natl. Acad. Sci. USA, 113, 5598-5603 .
Organisms: Lactiplantibacillus plantarum
Protein: larC (F9UST1)
Natural substrates and products: Ni(II)-pyridinium-3,5-bisthiocarboxylate mononucleotide -> pyridinium-3,5-bisthiocarboxylate mononucleotide + Ni2+
Substrates and products: Ni(II)-pyridinium-3,5-bisthiocarboxylate mononucleotide -> pyridinium-3,5-bisthiocarboxylate mononucleotide + Ni2+
Names used: LarC

Desguin, B.; Soumillion, P.; Hols, P.; Hu, J.; Hausinger, R. Lactate racemase and its niacin-derived, covalently-tethered, nickel cofactor (2017), RSC Metallobiol., 2017, 220-236 .
Organisms: Lactiplantibacillus plantarum
Protein: larC (F9UST1)
Natural substrates and products: Ni(II)-pyridinium-3,5-bisthiocarboxylate mononucleotide -> pyridinium-3,5-bisthiocarboxylate mononucleotide + Ni2+
Names used: LarC